Treprostinil monosodium salt
KEGG drug D08628
Also called: Treprostinil sodium; Trepulmix (TN); Yutrepia (TN)

[Properties]
- Formula: C23H33O5. Na
- Exact mass: 412.2226
- Mol weight: 412.49

[Efficacy]
- Anticoagulant, Vasodilator, Platelet aggregation inhibitor, Prostaglandin I2 receptor agonist

[Diseases]
- Pulmonary arterial hypertension

[Targets]
- PTGIR

[Pathways of the targets]
- Neuroactive ligand-receptor interaction (hsa04080)
- Vascular smooth muscle contraction (hsa04270)
- Platelet activation (hsa04611)

[Metabolism]
- Enzyme: CYP2C8

[Class]
- Blood modifier agent
- DG01950  Antithrombotic agent
- DG01712  Antiplatelet agent
- Hormonal agent
- DG01961  Prostaglandin derivative
- DG01810  Prostacycline derivative
- Metabolizing enzyme substrate
- DG02918  CYP2C8 substrate

[Classification]
- Anatomical Therapeutic Chemical (ATC) classification > B BLOOD AND BLOOD FORMING ORGANS > B01 ANTITHROMBOTIC AGENTS > B01A ANTITHROMBOTIC AGENTS > B01AC Platelet aggregation inhibitors excl. heparin > B01AC21 Treprostinil
- Drug groups > Blood modifier agent > DG01950  Antithrombotic agent > DG01712  Antiplatelet agent > DG00161  Treprostinil
- Drug groups > Hormonal agent > DG01961  Prostaglandin derivative > DG01810  Prostacycline derivative > DG00161  Treprostinil
- Drug groups > Metabolizing enzyme substrate > DG02918  CYP2C8 substrate > DG00161  Treprostinil
- Target-based classification of drugs > G Protein-coupled receptors > Rhodopsin family > Prostacyclin > PTGIR
- New drug approvals in Europe [br08329.html] > European public assessment reports (EPAR) authorised medicine
- New drug approvals in the USA, Europe and Japan [br08328.html] > Approval dates by FDA, EMA and PMDA
- Drug metabolizing enzymes and transporters [br08309.html] > Drug metabolizing enzymes

[Comment]
- Prostacycline derivative
- ATC code: B01AC21
- Chemical structure group: DG00161
- Product (DG00161): D06213<JP/US> D08628<US> D10430<US>

[Cross-references]
- CAS: 289480-64-4
- PubChem: 96025312
- LigandBox: D08628
